Reaction: a DNA segment = a DNA with unresolved recombinational or Holliday junctions, created by RecA
Not balanced or not checked.
Compounds:
- a DNA segment (MNXM11422; metacycM:DNA-Segment-Placeholder)
- a DNA with unresolved recombinational or Holliday junctions, created by RecA (MNXM17372; metacycM:DNA-with-Holiday-Junctions)

The same reaction in each source database:
- MetaCyc: a DNA with unresolved recombinational or Holliday junctions, created by RecA => a DNA segment
- ModelSEED: DNA-with-Holiday-Junctions = DNA-Segment-Placeholder

Names: RXN0-2604.c
EC numbers: 3.6.1; 3.6.1.-
Source identifiers: MetaCyc RXN0-2604, ModelSEED rxn26018
MetaNetX MNXR123146
